Organism: Saccharolobus islandicus (strain L.S.2.15 / Lassen #1) (Sulfolobus islandicus)

Sub-pathway: heme O from protoheme
Step 1 of 1: Protoheme IX farnesyltransferase, gene ctaB (LS215_1588), UniProt C3MQD0, EC 2.5.1.141
  heme b + (2E,6E)-farnesyl diphosphate + H2O = Fe(II)-heme o + diphosphate [RHEA:28070]
  Location: Cell membrane; Multi-pass membrane protein
  Function: Converts heme B (protoheme IX) to heme O by substitution of the vinyl group on carbon 2 of heme B porphyrin ring with a hydroxyethyl farnesyl side group.
  Evidence for the pathway: by sequence model

Pathway: heme O biosynthesis (porphyrin-containing compound metabolism) in Saccharolobus islandicus (strain L.S.2.15 / Lassen #1) (Sulfolobus islandicus).
